A biosynthetic gene cluster
Organism: Pseudophaeobacter arcticus DSM 23566 (NCBI taxon 999550)
Biosynthetic class: ribosomal, RiPP
Locus: NZ_KI421507.1, positions 626503-639333. Evidence linking the locus to the compound: Enzymatic assays
Annotation: completeness unknown, quality questionable.

Genes, in cluster order
- ARCT_RS0107000 (WP_027239422.1; 714 aa, + strand): NHLP family bacteriocin export ABC transporter peptidase/permease/ATPase subunit. predicted role: transport; domains Peptidase_C39
- ARCT_RS0107005 (WP_027239423.1; 932 aa, + strand): ATP-binding cassette domain-containing protein. predicted role: transport
- ARCT_RS25590 (WP_036784545.1; 94 aa, + strand): NHLP leader peptide family RiPP precursor
- ARCT_RS0107015 (WP_161631300.1; 326 aa, + strand): GNAT family N-acetyltransferase. EC 2.3.1.-
- ARCT_RS0107020 (WP_027239425.1; 323 aa, + strand): UPF0489 family protein
- ARCT_RS0107025 (WP_161631301.1; 285 aa, + strand): cupin-like domain-containing protein
- lanM (ARCT_RS0107030, WP_027239427.1; 1075 aa, + strand): type 2 lanthipeptide synthetase LanM. predicted role: biosynthetic; domains DUF4135, LANC_like

References: PMID 35027450, doi:10.1073/pnas.2113120119

This cluster makes phaeornamide (MIBiG BGC0002698).

Compounds
- phaeornamide: C47H84N10O15S2, 1092.5560 Da; class Lipopeptide; moieties fatty acyl moieties; SMILES NCC(N[C@@H](C[C@H](O)CNC(C[C@@H](O)CCCCCCC)=O)C(N[C@@H](CO)C(N[C@@H]1C(N[C@H](C(N[C@@H](C(C)C)C(N[C@H](C(N[C@H](C(N[C@H](C(O)=O)CCSC)=O)[C@@H](C)CC)=O)[C@H](SC1)C)=O)=O)[C@H](O)C)=O)=O)=O)=O; structure evidence: MS/MS [doi:10.1073/pnas.2113120119]